Phenolphthiotriol (cpd36959) in ModelSEED biochemistry

formula C30H53O4R2, charge 0; SMILES *C[C@@H](O)[C@@H](C)CCCC[C@@H](O)C[C@H](O)CCCCCCCCCCCCC*c1ccc(O)cc1

Synonyms: a phenolphthiotriol

MetaCyc Phenolphthiotriol

Consumed in:
- S-Adenosyl-L-methionine + Phenolphthiotriol <=> S-Adenosyl-homocysteine + H+ + Phenolphthiocerols (rxn43610, EC 2.1.1.M12)
- NADP + Phenolphthiotriol <=> NADPH + H+ + Phenolphthiodiolone (rxn47540)